Candidate Homo sapiens genes, from OCR of the figure and alias matching: EGF, EGFR, CIRSR, CBL, SLI1, GRB2, SOS1

Caption: Fig. 6. Models for EGFR, FGFR and an unknown RTK pathways. The order of linear pathways was either determined by double mutants analyses or inferred from biochemical assays in other model systems. For example, the relationship between sem-5 Grb2 and let-341 Sos1 was adapted from the previous molecular characterization of mammalian counterparts. Arrows indicate a positive effect and bars indicate a negative effect. For simplicity, only events upstream of RAS are presented. The dashed pathway X is insufficient to allow signaling in the absence of let-60 activity. The putative relationships between ptp-2 and target genes are yet to be defined. A, B and X are hypothetical receptor tyrosine kinase, adaptor and RasGEF, respectively.
Paper: Caenorhabditis elegans SOS-1 is necessary for multiple RAS-mediated developmental signals. Chieh Chang, et al. EMBO J. 2000 Jul 3;19(13):3283-3294. PMC313952, F6
Pathway figure: Caenorhabditis elegans SOS-1 is necessary for multiple RAS-mediated developmental signals
